# Dopamine
Organism: Homo sapiens
Source: CellChatDB complex, pathway

Members (5):
1. DRD1, DRD2, DRD3, DRD4, DRD5